Type: small molecule
Organism: Homo sapiens

Targets:
1. [this small molecule] up-regulates the quantity of beta-D-fructofuranose 1,6-bisphosphate(4-) (small molecule) as its precursor. PMID 16051738
2. [this small molecule] up-regulates the quantity of beta-D-fructofuranose 2,6-bisphosphate (small molecule) as its precursor. PMID 15170386, PMID 9404080

Regulator: β-D-fructose 6-phosphate
Identifier: CHEBI:57634